A KEGG ortholog group

Functional classification
- KEGG Orthology (KO) > Brite Hierarchies > Protein families: signaling and cellular processes > Transporters
- Transporters > Other transporters > Electrochemical potential-driven transporters

The ortholog described above: thiamine transporter
KEGG ortholog K16789
Symbol: thiT

Genes in model organisms
- Bacillus subtilis subsp. subtilis 168: thiT

Cross-references
- COG: COG3859
- TC: 2.A.88.3

References
- Schyns G et al. Isolation and characterization of new thiamine-deregulated mutants of Bacillus subtilis. J Bacteriol 187:8127-36 (2005) PMID:16291685
